BIOPTERIN (cpd22433) in ModelSEED biochemistry

formula C9H13N5O3, charge 0, mass 239.0; SMILES CC(O)C(=O)C1CNc2nc(N)[nH]c(=O)c2N1; InChIKey HKCYZTKHPLJZDR-UHFFFAOYSA-N

Synonyms: 7,8-di-H-biopterin; L-erythro-dihydrobiopterin; P-quinonoid-dihydrobiopterin; a 2-amino-4-hydroxy-6-(1,2-dihydroxypropyl)-7,8-dihydropteridine; a 7,8-dihydrobiopterin; dihydrobiopterin

MetaCyc BIOPTERIN

Formed in:
- O2 + Anthranilate + TETRA-H-BIOPTERIN => H2O + 3-Hydroxyanthranilate + BIOPTERIN (rxn17116, EC 1.14.16.3)
- O2 + 1-Alkyl-sn-glycerol + TETRA-H-BIOPTERIN <=> H2O + 1-Hydroxyalkyl-sn-glycerol + BIOPTERIN (rxn19852, EC 1.14.16.5)
- O2 + (S)-Mandelate + TETRA-H-BIOPTERIN => H2O + (S)-4-Hydroxymandelate + BIOPTERIN (rxn20167, EC 1.14.16.6)
- 4alpha-hydroxy-5,6,7,8-tetrahydrobiopterin => H2O + BIOPTERIN (rxn24515, EC 4.2.1.96)
- NAD + TETRA-H-BIOPTERIN <=> NADH + H+ + BIOPTERIN (rxn24516, EC 1.5.1.34)
- BIOPTERIN [outside] <=> BIOPTERIN [inside] (rxn29880)